Data on one enzyme class from the literature (BRENDA) (part 1 of 14)

Enzyme: EC 3.1.3.26: 4-phytase.
KEGG pathways: Aminobenzoate degradation; Biosynthesis of secondary metabolites; Glycerolipid metabolism; Glycine, serine and threonine metabolism; Glycolysis / Gluconeogenesis; Inositol phosphate metabolism; Methane metabolism; Microbial metabolism in diverse environments; Purine metabolism; Starch and sucrose metabolism; Streptomycin biosynthesis; Vitamin B6 metabolism
MetaCyc pathways: 1,3-propanediol biosynthesis (engineered); L-serine biosynthesis I; L-serine biosynthesis II; adenosine nucleotides degradation II; gluconeogenesis III; glucose and glucose-1-phosphate degradation; myo-inositol biosynthesis; phytate degradation I; phytate degradation II; pyridoxal 5'-phosphate salvage II (plants)
BRENDA pathways: degradation of aromatic, nitrogen containing compounds; myo-inositol biosynthesis; purine metabolism; serine metabolism
Protein:
- Hordeum vulgare, Vigna radiata var. radiata, Secale cereale, Triticum aestivum, Zea mays, Bacillus subtilis, Peniophora lycii, Wickerhamomyces anomalus, Vigna radiata, Escherichia coli, Aspergillus caespitosus, Sesamum indicum, Aspergillus niger, Aspergillus niger NRRL 3135, Aspergillus niger MTCC F0101, Bifidobacterium animalis, Bifidobacterium animalis B33, Aspergillus fumigatus, Penicillium chrysogenum, Penicillium chrysogenum CCT 1273 [Nayini 1986, Maiti 1974, Greiner 1998, Lim 1973, Goel 1979a, Mandal 1972, Laboure 1993, Tye 2002, Ullah 2003a, Vohra 2001, Padmanabhan 2001, Brinch-Pedersen 2003, Garrett 2004, Xiong 2006, Guimaraes 2004, Zyla 2004, Leenhardt 2005, Pang 2006, Payne 2005, Kim 2006, Weaver 2007, Liebert 2007, Hoiberg-Nielsen 2006, Cowieson 2007, Elkhalil 2007]
- further papers [Vats 2006, Oh 2007, Brinch-Pedersen 2006, Bohn 2007, Augspurger 2007, Pontoppidan 2007, Dionisio 2007, Martinez-Amezcua 2006, Cowieson 2006, Greiner 2007a, Greiner 2007b, Ribeiro Correa 2015]
- 2 isoenzymes; The enzyme may be a 3-phytase (EC 3.1.3.8), or a 4-phytase (synonym 6-phytase, EC 3.1.3.26). The product of the hydrolysis of myo-inositol hexakisphosphate to 1D-myo-inositol 1,2,4,5,6-pentakisphosphate or alternatively 1D-myo-inositol 1,2,3,5,6-pentakisphosphate has not been identified.; Brassica napus [Kim 1987]
- ATCC 22959. The enzyme may be a 3-phytase (EC 3.1.3.8), or a 4-phytase (synonym 6-phytase, EC 3.1.3.26). The product of the hydrolysis of myo-inositol hexakisphosphate to 1D-myo-inositol 1,2,4,5,6-pentakisphosphate or alternatively 1D-myo-inositol 1,2,3,5,6-pentakisphosphate has not been identified.; Rhizopus microsporus var. oligosporus [Casey 2004]
- ATCC 9142. The enzyme may be a 3-phytase (EC 3.1.3.8), or a 4-phytase (synonym 6-phytase, EC 3.1.3.26). The product of the hydrolysis of myo-inositol hexakisphosphate to 1D-myo-inositol 1,2,4,5,6-pentakisphosphate or alternatively 1D-myo-inositol 1,2,3,5,6-pentakisphosphate has not been identified.; Aspergillus niger [Casey 2003]
- K12 ATCC 33965; Escherichia coli [Greiner 1993]
- L. Merr.. The enzyme may be a 3-phytase (EC 3.1.3.8), or a 4-phytase (synonym 6-phytase, EC 3.1.3.26). The product of the hydrolysis of myo-inositol hexakisphosphate to 1D-myo-inositol 1,2,4,5,6-pentakisphosphate or alternatively 1D-myo-inositol 1,2,3,5,6-pentakisphosphate has not been identified.; Glycine max [Hegeman 2001]
- L. var. Consul, 3 isoenzymes with isolelectric points of 5.0, 4.9, and 4.8; Zea mays [Hubel 1996]
- NRRL 3135. The enzyme may be a 3-phytase (EC 3.1.3.8), or a 4-phytase (synonym 6-phytase, EC 3.1.3.26). The product of the hydrolysis of myo-inositol hexakisphosphate to 1D-myo-inositol 1,2,4,5,6-pentakisphosphate or alternatively 1D-myo-inositol 1,2,3,5,6-pentakisphosphate has not been identified.; Aspergillus niger [Mullaney 2002]
- The T213 phytase differs from NRRL 3135 phytase at 12 amino acid residues.S13 in NRRL 3135 and A14 in T213, S30 in NRRL 3135 and T14 in T213, E66 in NRRL 3135 and D66 in T213, D89 in NRRL 3135 and E89 in T213, A106 in NRRL 3135 and V106 in T213, V155 in NRRL 3135 and I155 in T213, K171 in NRRL 3135 and E171 in T213, V236 in NRRL 3135 and A236 in T213, N292 in NRRL 3135 and H292 in T213, Q297 in NRRL 3135 and R297 in T213, S345 in NRRL 3135 and N345 in T213, V438 in NRRL 3135 and I438 in T213. The enzyme may be a 3-phytase (EC 3.1.3.8), or a 4-phytase (synonym 6-phytase, EC 3.1.3.26). The product of the hydrolysis of myo-inositol hexakisphosphate to 1D-myo-inositol 1,2,4,5,6-pentakisphosphate or alternatively 1D-myo-inositol 1,2,3,5,6-pentakisphosphate has not been identified.; Aspergillus niger T213 [Tomschy 2000a]
- The enzyme exhibits phytase and acid phosphatase activity. The enzyme may be a 3-phytase (EC 3.1.3.8), or a 4-phytase (synonym 6-phytase, EC 3.1.3.26). The product of the hydrolysis of myo-inositol hexakisphosphate to 1D-myo-inositol 1,2,4,5,6-pentakisphosphate or alternatively 1D-myo-inositol 1,2,3,5,6-pentakisphosphate has not been identified.; Aspergillus niger [Wang 2004a]
- The enzyme may be a 3-phytase (EC 3.1.3.8), or a 4-phytase (synonym 6-phytase, EC 3.1.3.26). The product of the hydrolysis of myo-inositol hexakisphosphate to 1D-myo-inositol 1,2,4,5,6-pentakisphosphate or alternatively 1D-myo-inositol 1,2,3,5,6-pentakisphosphate has not been identified.; Gallus gallus, Glycine max, Homo sapiens, Oryza sativa, Phaseolus vulgaris, Prunus armeniaca, Rattus norvegicus, Triticum aestivum, Brassica sp., Hordeum vulgare, Arachis hypogaea, Cicer arietinum, Cucurbita maxima, Typha latifolia, Lilium longiflorum, Cavia porcellus, Mesocricetus auratus, Oryctolagus cuniculus, Aspergillus fumigatus, Aspergillus ficuum, Bacillus amyloliquefaciens, Bacillus amyloliquefaciens S11, Citrobacter braakii, Citrobacter braakii YH-15, Mitsuokella multacida, Mitsuokella multacida 46/5(2), Aspergillus amstelodami, Aspergillus candidus, Aspergillus carbonarius, Aspergillus carneus, Aspergillus chevalieri, Aspergillus flavus, Aspergillus pseudoglaucus, Aspergillus syndowi, Aspergillus versicolor, Aspergillus wentii, Bacillus sp. (in: Bacteria), Bacillus sp. (in: Bacteria) DS1, Bacillus subtilis, Blastobotrys adeninivorans, Botrytis cinerea, Candida tropicalis, Clavispora lusitaniae, Cyberlindnera rhodanensis, Enterobacter sp., Escherichia coli, Geotrichum candidum, Hanseniaspora valbyensis, Klebsiella aerogenes, Kluyveromyces lactis, Lachancea kluyveri, Lachancea thermotolerans, Lactobacillus amylovorus, Metschnikowia pulcherrima, Mucor piriformis, Mucor racemosus, Neurospora sp., Penicillium caseoicolum, Penicillium sp., Pseudomonas sp., Rhizopus arrhizus, Rhizopus microsporus var. oligosporus, Rhizopus stolonifer, Scheffersomyces spartinae, Schwanniomyces castellii, Schwanniomyces occidentalis, Schwanniomyces yamadae, Selenomonas ruminantium, Thermomyces lanuginosus, Torulaspora delbrueckii, Torulaspora globosa, Torulaspora pretoriensis, Wickerhamomyces anomalus, [Candida] intermedia, Pseudomonas syringae, Pseudomonas syringae MOK1, Penicillium simplicissimum, Aspergillus niger, Aspergillus terreus, Aspergillus terreus 9A-1, Bacillus sp. (in: Bacteria) KHU-10, Corylus avellana, Saccharomyces cerevisiae, Saccharomyces cerevisiae BY85 [Nayini 1986, Houde 1990, Gibson 1988, Goel 1979a, Sutardy; Buckle 1986, Hara 1985, Lolas 1977, Lim 1971, Yoshida 1975, Lin 1987, Iqbal 1994, Yang 1991, Bitar 1972, Ramakrishnan 1979, Cooper 1983, Rodriguez 2000, Tomschy 2002, Ullah 2000, Ullah 2002, Ullah 2003b, Oh 2001, Kim 2003, D'Silva 2000, Vohra 2003, Cho 2003]
- The enzyme may be a 3-phytase (EC 3.1.3.8), or a 4-phytase (synonym 6-phytase, EC 3.1.3.26). The product of the hydrolysis of myo-inositol hexakisphosphate to 1D-myo-inositol 1,2,4,5,6-pentakisphosphate or alternatively 1D-myo-inositol 1,2,3,5,6-pentakisphosphate has not been identified.; further papers [Tseng 2000, Jermutus 2001, Xiang 2004, Choi 2001, Andriotis 2003, Tomschy 2000b, Shin 2001, Ullah 2005, Wang 2004b, Lee 2005, Haraldsson 2005, Liu 2004, Chu 2004]
- The enzyme may be a 3-phytase (EC 3.1.3.8), or a 4-phytase (synonym 6-phytase, EC 3.1.3.26). The product of the hydrolysis of myo-inositol hexakisphosphate to 1D-myo-inositol 1,2,4,5,6-pentakisphosphate or alternatively 1D-myo-inositol 1,2,3,5,6-pentakisphosphate has not been identified. Growth and phosphorus nutrition of the plants supplied with phytate is improved significantly when the phytase gene from Aspergillus niger is introduced. The Aspergillus phytase is only effective when secreted as an extracellular enzyme by inclusion of the signal peptide sequence from the carrot extensin gene; Arabidopsis thaliana [Richardson 2001]
- The enzyme may be a 3-phytase (EC 3.1.3.8), or a 4-phytase (synonym 6-phytase, EC 3.1.3.26). The product of the hydrolysis of myo-inositol hexakisphosphate to 1D-myo-inositol 1,2,4,5,6-pentakisphosphate or alternatively 1D-myo-inositol 1,2,3,5,6-pentakisphosphate has not been identified. Growth and phosphorus nutrition of the plants supplied with phytate is improved significantly when the phytase gene from Aspergillus niger is introduced.The Aspergillus phytase is only effective when secreted as an extracellular enzyme by inclusion of the signal peptide sequence from the carrot extensin gene; Aspergillus niger [Richardson 2001]
- The enzyme may be a 3-phytase (EC 3.1.3.8), or a 4-phytase (synonym 6-phytase, EC 3.1.3.26). The product of the hydrolysis of myo-inositol hexakisphosphate to 1D-myo-inositol 1,2,4,5,6-pentakisphosphate or alternatively 1D-myo-inositol 1,2,3,5,6-pentakisphosphate has not been identified.; L.cv. Himalaya; Hordeum vulgare [Gabard 1986]
- The enzyme may be a 3-phytase (EC 3.1.3.8), or a 4-phytase (synonym 6-phytase, EC 3.1.3.26). The product of the hydrolysis of myo-inositol hexakisphosphate to 1D-myo-inositol 1,2,4,5,6-pentakisphosphate or alternatively 1D-myo-inositol 1,2,3,5,6-pentakisphosphate has not been identified.; Thunb. Cv. Nellie White, 2 enzyme forms pH 5 phytase and pH 8 phytase; Lilium longiflorum [Scott 1986, Baldi 1988]
- The enzyme may be a 3-phytase (EC 3.1.3.8), or a 4-phytase (synonym 6-phytase, EC 3.1.3.26). The product of the hydrolysis of myo-inositol hexakisphosphate to 1D-myo-inositol 1,2,4,5,6-pentakisphosphate or alternatively 1D-myo-inositol 1,2,3,5,6-pentakisphosphate has not been identified.; minor; Vicia faba [Eskin 1987]
- The enzyme may be a 3-phytase (EC 3.1.3.8), or a 4-phytase (synonym 6-phytase, EC 3.1.3.26). The product of the hydrolysis of myo-inositol hexakisphosphate to 1D-myo-inositol 1,2,4,5,6-pentakisphosphate or alternatively 1D-myo-inositol 1,2,3,5,6-pentakisphosphate has not been identified.; multiple forms: phytase IA, IB, IC, ID and II; Cucurbita maxima [Goel 1979b]
- The enzyme may be a 3-phytase (EC 3.1.3.8), or a 4-phytase (synonym 6-phytase, EC 3.1.3.26). The product of the hydrolysis of myo-inositol hexakisphosphate to 1D-myo-inositol 1,2,4,5,6-pentakisphosphate or alternatively 1D-myo-inositol 1,2,3,5,6-pentakisphosphate has not been identified.; var. toria; Brassica rapa subsp. oleifera [Mahajan 1997]
- calf; The enzyme may be a 3-phytase (EC 3.1.3.8), or a 4-phytase (synonym 6-phytase, EC 3.1.3.26). The product of the hydrolysis of myo-inositol hexakisphosphate to 1D-myo-inositol 1,2,4,5,6-pentakisphosphate or alternatively 1D-myo-inositol 1,2,3,5,6-pentakisphosphate has not been identified.; Bos taurus [Nayini 1986, Bitar 1972]
- cv Sang; Avena sativa [Greiner 1999]
- expressed in Saccharomyces cerevisiae; Escherichia coli [Pang 2006]
- isolated from Antarctic deep-sea sediment; Rhodotorula mucilaginosa, Rhodotorula mucilaginosa JMUY14 [Yu 2015]
- isolated from Lor cheese samples; Loigolactobacillus coryniformis, Loigolactobacillus coryniformis MH121153 [Demir 2018]
- isolated from a rhizosphere; Enterobacter sp. ACSS [Chanderman 2016]
- isolated from a soil metagenome; uncultured bacterium [Tan 2016]
- isolated from chickpea (Cicer arietinum) rhizosphere; Priestia aryabhattai, Priestia aryabhattai RS1 [Pal Roy 2017]
- metagenome-derived phytase, metagenome derived from subsurface groundwater; uncultured bacterium [Tan 2015]
- recombinantly expressed in Saccharomyces cerevisiae, Pichia pastoris or Pseudomonas fluorescens; Escherichia coli [Silversides 2004]
- strain NRRL3135. The T213 phytase differs from NRRL 3135 phytase at 12 amino acid residues.S13 in NRRL 3135 and A14 in T213, S30 in NRRL 3135 and T14 in T213, E66 in NRRL 3135 and D66 in T213, D89 in NRRL 3135 and E89 in T213, A106 in NRRL 3135 and V106 in T213, V155 in NRRL 3135 and I155 in T213, K171 in NRRL 3135 and E171 in T213, V236 in NRRL 3135 and A236 in T213, N292 in NRRL 3135 and H292 in T213, Q297 in NRRL 3135 and R297 in T213, S345 in NRRL 3135 and N345 in T213, V438 in NRRL 3135 and I438 in T213. The enzyme may be a 3-phytase (EC 3.1.3.8), or a 4-phytase (synonym 6-phytase, EC 3.1.3.26). The product of the hydrolysis of myo-inositol hexakisphosphate to 1D-myo-inositol 1,2,4,5,6-pentakisphosphate or alternatively 1D-myo-inositol 1,2,3,5,6-pentakisphosphate has not been identified.; Aspergillus niger NRRL 3135 [Tomschy 2000a]
- strain NRRL3135. The T213 phytase differs from NRRL 3135 phytase at 12 amino acid residues.S13 in NRRL 3135 and A14 in T213, S30 in NRRL 3135 and T14 in T213, E66 in NRRL 3135 and D66 in T213, D89 in NRRL 3135 and E89 in T213, A106 in NRRL 3135 and V106 in T213, V155 in NRRL 3135 and I155 in T213, K171 in NRRL 3135 and E171 in T213, V236 in NRRL 3135 and A236 in T213, N292 in NRRL 3135 and H292 in T213, Q297 in NRRL 3135 and R297 in T213, S345 in NRRL 3135 and N345 in T213, V438 in NRRL 3135 and I438 in T213. The enzyme may be a 3-phytase (EC 3.1.3.8), or a 4-phytase (synonym 6-phytase, EC 3.1.3.26). The product of the hydrolysis of myo-inositol hexakisphosphate to 1D-myo-inositol 1,2,4,5,6-pentakisphosphate or alternatively 1D-myo-inositol 1,2,3,5,6-pentakisphosphate has not been identified.; The T213 phytase differs from NRRL 3135 phytase at 12 amino acid residues.S13 in NRRL 3135 and A14 in T213, S30 in NRRL 3135 and T14 in T213, E66 in NRRL 3135 and D66 in T213, D89 in NRRL 3135 and E89 in T213, A106 in NRRL 3135 and V106 in T213, V155 in NRRL 3135 and I155 in T213, K171 in NRRL 3135 and E171 in T213, V236 in NRRL 3135 and A236 in T213, N292 in NRRL 3135 and H292 in T213, Q297 in NRRL 3135 and R297 in T213, S345 in NRRL 3135 and N345 in T213, V438 in NRRL 3135 and I438 in T213. The enzyme may be a 3-phytase (EC 3.1.3.8), or a 4-phytase (synonym 6-phytase, EC 3.1.3.26). The product of the hydrolysis of myo-inositol hexakisphosphate to 1D-myo-inositol 1,2,4,5,6-pentakisphosphate or alternatively 1D-myo-inositol 1,2,3,5,6-pentakisphosphate has not been identified.; Aspergillus niger [Tomschy 2000a]
- strain cv B-1; Vigna radiata var. radiata [Maiti 1979]
- strainMO-3. The enzyme may be a 3-phytase (EC 3.1.3.8), or a 4-phytase (synonym 6-phytase, EC 3.1.3.26). The product of the hydrolysis of myo-inositol hexakisphosphate to 1D-myo-inositol 1,2,4,5,6-pentakisphosphate or alternatively 1D-myo-inositol 1,2,3,5,6-pentakisphosphate has not been identified.; Klebsiella oxytoca [Vohra 2003]
- strains KTU05-8 and KTU05-9, isolated from spontaneous Lithuanian rye sourdoughs; Pediococcus pentosaceus [Cizeikiene 2015]
- subsp. vulgare; Hordeum vulgare [Sung 2005]

References:
[Nayini 1986] Nayini, N.R.; Markakis, P. Phytic acid (1986), Phytic Acid, Chemistry and Applications (Graf, E. , ed. ), , 101-118.
[Maiti 1974] Maiti, I.B.; Majumder, A.L.; Biswas, B.B. Purification and mode of action of phytase from Phaseolus aureus (1974), Phytochemistry, 13, 1047-1051.
[Hubel 1996] Hubel, F.; Beck, E. Maize root phytase. Purification, characterization, and localization of enzyme activity and its putative substrate (1996), Plant Physiol., 112, 1429-1436.
[Greiner 1998] Greiner, R.; Konietzny, U.; Jany, K.D. Purification and properties of a phytase from rye (1998), J. Food Biochem., 22, 143-161.
[Greiner 1999] Greiner, R.; Alminger, M.L. Purification and characterization of a phytate-degrading enzyme from germinated oat (Avena sativa) (1999), J. Sci. Food Agric., 79, 1453-1460.
[Greiner 1993] Greiner, R.; Konietzny, U.; Jany, K.D. Purification and characterization of two phytases from Escherichia coli (1993), Arch. Biochem. Biophys., 303, 107-113.
[Houde 1990] Houde, R.L.; Alli, I.; Kermasha, S. Purification and characterization of Canola seed (Brassica sp.) phytase (1990), J. Food Biochem., 14, 331-351.
[Lim 1973] Lim, P.E.; Tate, M.E. The phytases. II. Properties of phytase fractions F1 and F2 from wheat bran and the myo-inositol phosphates produced by fraction F2 (1973), Biochim. Biophys. Acta, 302, 316-328.
[Gabard 1986] Gabard, K.A.; Jones, R.L. Localization of phytase and acid phosphatase isoenzymes in aleurone layers of barley (1986), Physiol. Plant., 67, 182-192.
[Gibson 1988] Gibson, D.M.; Ullah, A.H.J. Purification and characterization of phytase from cotyledons of germinating soybean seeds (1988), Arch. Biochem. Biophys., 260, 503-513.
[Goel 1979a] Goel, M.; Sharma, C.B. Inhibition of plant phytases by phloroglucinol (1979), Phytochemistry, 18, 939-942.
[Goel 1979b] Goel, M.; Sharma, C.B. Multiple forms of phytases in germinating cotyledons of Cucurbita maxima (1979), Phytochemistry, 18, 1939-1942.
[Sutardy; Buckle 1986] Sutardy; Buckle, K.A. The characteristics of soybean phytase (1986), J. Food Biochem., 10, 197-216.
[Eskin 1987] Eskin, N.A.M.; Johnson, S. Isolation and partial purification of phytase from Vicia faba minor (1987), Food Chem., 26, 149-155.
[Kim 1987] Kim, H.; Eskin, N.A.M. Canola phytase: Isolation and characterization (1987), J. Food Sci., 52, 1353-1354.
[Scott 1986] Scott, J.J.; Loewus, F.A. A calcium-activated phytase from pollen of Lilium longiflorum (1986), Plant Physiol., 82, 333-335.
[Hara 1985] Hara, A.; Ebina, S.; Kondo, A.; Funaguma, T. A new type of phytase from pollen of Typha latifolia L. (1985), Agric. Biol. Chem., 49, 3539-3544.
[Lolas 1977] Lolas, G.M.; Markakis, P. The phytase of navy beans (Phaseolus aureus) (1977), J. Food Sci., 42, 1094-1097.
[Lim 1971] Lim, P.E.; Tate, M.E. The phytases. I. Lysolecithin-activated phytase from wheat bran (1971), Biochim. Biophys. Acta, 250, 155-164.
[Yoshida 1975] Yoshida, T.; Tanaka, K.; Kasai, Z. Phytase activity associated with isolated aleurone particles of rice grains (1975), Agric. Biol. Chem., 39, 289-290.
[Mandal 1972] Mandal, N.C.; Burman, S.; Biswas, B.B. Isolation, purification and characterization of phytase from germinating mung beans (1972), Phytochemistry, 11, 495-502.
[Maiti 1979] Maiti, I.B.; Biswas, B.B. Further characterization of phytase from Phaseolus aureus (1979), Phytochemistry, 18, 316-318.
[Lin 1987] Lin, J.J.; Dickinson, D.B.; Ho, T.H.D. Phytic acid metabolism in lily (Lilium longiflorum Thunb.) (1987), Plant Physiol., 83, 408-413.
[Mahajan 1997] Mahajan, A.; Dua, S. Nonchemical approach for reducing antinutritional factors in rapeseed (Brassica campestris var. Toria) and characterization of enzyme phytase (1997), J. Agric. Food Chem., 45, 2504-2508.
[Laboure 1993] Laboure, A.M.; Gagnon, J.; Lescure, A.M. Purification and characterization of a phytase (myo-inositol-hexakisphosphate phosphohydrolase) accumulated in maize (Zea mays) seedlings during germination (1993), Biochem. J., 295, 413-419.
[Baldi 1988] Baldi, B.G.; Scott, J.J.; Everard, J.D.; Loewus, F.A. Localization of constitutive phytases in lily pollen and properties of the pH 8 form (1988), Plant Sci., 56, 137-147.
[Iqbal 1994] Iqbal, T.H.; Lewis, K.O.; Cooper, B.T. Phytase activity in the human and rat small intestine (1994), Gut, 35, 1233-1236.
[Yang 1991] Yang, W.J.; Matsuda, Y.; Sano, S.I.; Masutani, H.; Nakagawa, H. Purification and characterization of phytase from rat intestinal mucosa (1991), Biochim. Biophys. Acta, 1075, 75-82.
[Bitar 1972] Bitar, K.; Reinhold, J.G. Phytase and alkaline phosphatase activities in intestinal mucosae of rat, chicken, calf, and man (1972), Biochim. Biophys. Acta, 268, 442-452.
[Ramakrishnan 1979] Ramakrishnan, C.V.; Bhandari, S.D. Differential developmental pattern of acid and alkaline phytase and phosphatase activities in rat intestine (1979), Experientia, 35, 994-995.
[Cooper 1983] Cooper, J.R.; Gowing, H.S. Mammalian small intestinal phytase (EC 3.1.3.8) (1983), Br. J. Nutr., 50, 673-678.
[Rodriguez 2000] Rodriguez, E.; Mullaney, E.J.; Lei, X.G. Expression of the Aspergillus fumigatus phytase gene in Pichia pastoris and characterization of the recombinant enzyme (2000), Biochem. Biophys. Res. Commun., 268, 373-378.
[Tomschy 2002] Tomschy, A.; Brugger, R.; Lehmann, M.; Svendsen, A.; Vogel, K.; Kostrewa, D.; Lassen, S.F.; Burger, D.; Kronenberger, A.; van Loon, A.P.; Pasamontes, L.; Wyss, M. Engineering of phytase for improved activity at low pH (2002), Appl. Environ. Microbiol., 68, 1907-1913.
[Tye 2002] Tye, A.J.; Siu, F.K.Y.; Leung, T.Y.C.; Lim, B.L. Molecular cloning and the biochemical characterization of two novel phytases from B. subtilis 168 and B. licheniformis (2002), Appl. Microbiol. Biotechnol., 59, 190-197.
[Ullah 2000] Ullah, A.H.; Sethumadhavan, K.; Lei, X.G.; Mullaney, E.J. Biochemical characterization of cloned Aspergillus fumigatus phytase (phyA) (2000), Biochem. Biophys. Res. Commun., 275, 279-285.
[Ullah 2002] Ullah, A.H.; Sethumadhavan, K.; Mullaney, E.J.; Ziegelhoffer, T.; Austin-Phillips, S. Cloned and expressed fungal phyA gene in alfalfa produces a stable phytase (2002), Biochem. Biophys. Res. Commun., 290, 1343-1348.
[Mullaney 2002] Mullaney, E.J.; Daly, C.B.; Kim, T.; Porres, J.M.; Lei, X.G.; Sethumadhavan, K.; Ullah, A.H. Site-directed mutagenesis of Aspergillus niger NRRL 3135 phytase at residue 300 to enhance catalysis at pH 4.0 (2002), Biochem. Biophys. Res. Commun., 297, 1016-1020.
[Ullah 2003a] Ullah, A.H.J.; Sethumadhavan, K. PhyA gene product of Aspergillus ficuum and Peniophora lycii produces dissimilar phytases (2003), Biochem. Biophys. Res. Commun., 303, 463-468.
[Ullah 2003b] Ullah, A.H.; Sethumadhavan, K.; Mullaney, E.J.; Ziegelhoffer, T.; Austin-Phillips, S. Fungal phyA gene expressed in potato leaves produces active and stable phytase (2003), Biochem. Biophys. Res. Commun., 306, 603-609.
[Oh 2001] Oh, B.C.; Chang, B.S.; Park, K.H.; Ha, N.C.; Kim, H.K.; Oh, B.H.; Oh, T.K. Calcium-dependent catalytic activity of a novel phytase from Bacillus amyloliquefaciens DS11 (2001), Biochemistry, 40, 9669-9676.
[Casey 2003] Casey, A.; Walsh, G. Purification and characterization of extracellular phytase from Aspergillus niger ATCC 9142 (2003), Bioresour. Technol., 86, 183-188.
[Vohra 2001] Vohra, A.; Satyanarayana, T. Phytase production by the yeast, Pichia anomala (2001), Biotechnol. Lett., 23, 551-554.
[Kim 2003] Kim, H.W.; Kim, Y.O.; Lee, J.H.; Kim, K.K.; Kim, Y.J. Isolation and characterization of a phytase with improved properties from Citrobacter braakii (2003), Biotechnol. Lett., 25, 1231-1234.
[D'Silva 2000] D'Silva, C.G.; Bae, H.D.; Yanke, L.J.; Cheng, K.J.; Selinger, L.B. Localization of phytase in Selenomonas ruminantium and Mitsuokella multiacidus by transmission electron microscopy (2000), Can. J. Microbiol., 46, 391-395.
[Vohra 2003] Vohra, A.; Satyanarayana, T. Phytases: microbial sources, production, purification, and potential biotechnological applications (2003), Crit. Rev. Biotechnol., 23, 29-60.
[Cho 2003] Cho, J.S.; Lee, C.W.; Kang, S.H.; Lee, J.C.; Bok, J.D.; Moon, Y.S.; Lee, H.G.; Kim, S.C.; Choi, Y.J. Purification and characterization of a phytase from Pseudomonas syringae MOK1 (2003), Curr. Microbiol., 47, 290-294.
[Tomschy 2000a] Tomschy, A.; Wyss, M.; Kostrewa, D.; Vogel, K.; Tessier, M.; Hofer, S.; Burgin, H.; Kronenberger, A.; Remy, R.; van Loon, A.P.; Pasamontes, L. Active site residue 297 of Aspergillus niger phytase critically affects the catalytic properties (2000), FEBS Lett., 472, 169-172.
[Tseng 2000] Tseng, Y.H.; Fang, T.J.; Tseng, S.M. Isolation and characterization of a novel phytase from Penicillium simplicissimum (2000), FEMS Microbiol. Rev., 45, 121-127.
[Wang 2004a] Wang, X.Y.; Meng, F.G.; Zhou, H.M. Unfolding and inactivation during thermal denaturation of an enzyme that exhibits phytase and acid phosphatase activities (2004), Int. J. Biochem. Cell Biol., 36, 447-459.
[Padmanabhan 2001] Padmanabhan, U.; Dasgupta, S.; Biswas, B.B.; Dasgupta, D. High affinity association of myo-inositol trisphosphates with phytase and its effect upon the catalytic potential of the enzyme (2001), J. Biol. Chem., 276, 43635-43644.
[Casey 2004] Casey, A.; Walsh, G. Identification and characterization of a phytase of potential commercial interest (2004), J. Biotechnol., 110, 313-322.
[Jermutus 2001] Jermutus, L.; Tessier, M.; Pasamontes, L.; van Loon, A.P.; Lehmann, M. Structure-based chimeric enzymes as an alternative to directed enzyme evolution: phytase as a test case (2001), J. Biotechnol., 85, 15-24.
[Xiang 2004] Xiang, T.; Liu, Q.; Deacon, A.M.; Koshy, M.; Kriksunov, I.A.; Lei, X.G.; Hao, Q.; Thiel, D.J. Crystal structure of a heat-resilient phytase from Aspergillus fumigatus, carrying a phosphorylated histidine (2004), J. Mol. Biol., 339, 437-445.
[Choi 2001] Choi, Y.M.; Suh, H.J.; Kim, J.M. Purification and properties of extracellular phytase from Bacillus sp. KHU-10 (2001), J. Protein Chem., 20, 287-292.
[Andriotis 2003] Andriotis, V.M.; Ross, J.D. Isolation and characterisation of phytase from dormant Corylus avellana seeds (2003), Phytochemistry, 64, 689-699.
[Richardson 2001] Richardson, A.E.; Hadobas, P.A.; Hayes, J.E. Extracellular secretion of Aspergillus phytase from Arabidopsis roots enables plants to obtain phosphorus from phytate (2001), Plant J., 25, 641-649.
[Hegeman 2001] Hegeman, C.E.; Grabau, E.A. A novel phytase with sequence similarity to purple acid phosphatases is expressed in cotyledons of germinating soybean seedlings (2001), Plant Physiol., 126, 1598-1608.
[Tomschy 2000b] Tomschy, A.; Tessier, M.; Wyss, M.; Brugger, R.; Broger, C.; Schnoebelen, L.; van Loon, A.P.; Pasamontes, L. Optimization of the catalytic properties of Aspergillus fumigatus phytase based on the three-dimensional structure (2000), Protein Sci., 9, 1304-1311.
[Shin 2001] Shin, S.; Ha, N.C.; Oh, B.C.; Oh, T.K.; Oh, B.H. Enzyme mechanism and catalytic property of beta propeller phytase (2001), Structure, 9, 851-858.
[Brinch-Pedersen 2003] Brinch-Pedersen, H.; Hatzack, F.; Sorensen, L.D.; Holm, P.B. Concerted action of endogenous and heterologous phytase on phytic acid degradation in seed of transgenic wheat (Triticum aestivum L.) (2003), Transgenic Res., 12, 649-659.
[Garrett 2004] Garrett, J.B.; Kretz, K.A.; O'Donoghue, E.; Kerovuo, J.; Kim, W.; Barton, N.R.; Hazlewood, G.P.; Short, J.M.; Robertson, D.E.; Gray, K.A. Enhancing the thermal tolerance and gastric performance of a microbial phytase for use as a phosphate-mobilizing monogastric-feed supplement (2004), Appl. Environ. Microbiol., 70, 3041-3046.
[Xiong 2006] Xiong, A.S.; Yao, Q.H.; Peng, R.H.; Zhang, Z.; Xu, F.; Liu, J.G.; Han, P.L.; Chen, J.M. High level expression of a synthetic gene encoding Peniophora lycii phytase in methylotrophic yeast Pichia pastoris (2006), Appl. Microbiol. Biotechnol., 72, 1039-1047.
[Ullah 2005] Ullah, A.H.; Sethumadhavan, K.; Mullaney, E.J. Monitoring of unfolding and refolding in fungal phytase (phyA) by dynamic light scattering (2005), Biochem. Biophys. Res. Commun., 327, 993-998.
[Wang 2004b] Wang, X.Y.; Meng, F.G.; Zhou, H.M. The role of disulfide bonds in the conformational stability and catalytic activity of phytase (2004), Biochem. Cell Biol., 82, 329-334.
[Sung 2005] Sung, H.G.; Shin, H.T.; Ha, J.K.; Lai, H.L.; Cheng, K.J.; Lee, J.H. Effect of germination temperature on characteristics of phytase production from barley (2005), Bioresour. Technol., 96, 1297-1303.
[Guimaraes 2004] Guimaraes, L.H.S.; Terenzi, H.F.; Jorge, J.A.; Leone, F.A.; Polizeli, M.d.L.T.M. Characterization and properties of acid phosphatases with phytase activity produced by Aspergillus caespitosus (2004), Biotechnol. Appl. Biochem., 40, 201-207.
[Lee 2005] Lee, S.; Kim, T.; Stahl, C.H.; Lei, X.G. Expression of Escherichia coli AppA2 phytase in four yeast systems (2005), Biotechnol. Lett., 27, 327-334.
[Zyla 2004] Zyla, K.; Fortuna, T.; Mika, M.; Czubak, M. Limited phytate hydrolysis by endogenous phytase of sesame seed during germination (2004), EAAP Publication, 110, 347-350.
[Haraldsson 2005] Haraldsson, A.K.; Veide, J.; Andlid, T.; Alminger, M.L.; Sandberg, A.S. Degradation of phytate by high-phytase Saccharomyces cerevisiae strains during simulated gastrointestinal digestion (2005), J. Agric. Food Chem., 53, 5438-5444.
[Leenhardt 2005] Leenhardt, F.; Levrat-Verny, M.A.; Chanliaud, E.; Remesy, C. Moderate decrease of pH by sourdough fermentation is sufficient to reduce phytate content of whole wheat flour through endogenous phytase activity (2005), J. Agric. Food Chem., 53, 98-102.
[Pang 2006] Pang, Y.; Applegate, T.J. Effects of copper source and concentration on in vitro phytate phosphorus hydrolysis by phytase (2006), J. Agric. Food Chem., 54, 1792-1796.
[Silversides 2004] Silversides, F.G.; Scott, T.A.; Bedford, M.R. The effect of phytase enzyme and level on nutrient extraction by broilers (2004), Poult. Sci., 83, 985-989.
[Payne 2005] Payne, R.L.; Lavergne, T.K.; Southern, L.L. A comparison of two sources of phytase in liquid and dry forms in broilers (2005), Poult. Sci., 84, 265-272.
[Liu 2004] Liu, Q.; Huang, Q.; Lei, X.G.; Hao, Q. Crystallographic snapshots of Aspergillus fumigatus phytase, revealing its enzymatic dynamics (2004), Structure, 12, 1575-1583.
[Chu 2004] Chu, H.M.; Guo, R.T.; Lin, T.W.; Chou, C.C.; Shr, H.L.; Lai, H.L.; Tang, T.Y.; Cheng, K.J.; Selinger, B.L.; Wang, A.H. Structures of Selenomonas ruminantium phytase in complex with persulfated phytate: DSP phytase fold and mechanism for sequential substrate hydrolysis (2004), Structure, 12, 2015-2024.
[Kim 2006] Kim, T.; Mullaney, E.J.; Porres, J.M.; Roneker, K.R.; Crowe, S.; Rice, S.; Ko, T.; Ullah, A.H.; Daly, C.B.; Welch, R.; Lei, X.G. Shifting the pH profile of Aspergillus niger PhyA phytase to match the stomach pH enhances its effectiveness as an animal feed additive (2006), Appl. Environ. Microbiol., 72, 4397-4403.
[Weaver 2007] Weaver, J.D.; Mullaney, E.J.; Lei, X.G. Altering the substrate specificity site of Aspergillus niger PhyB shifts the pH optimum to pH 3.2 (2007), Appl. Microbiol. Biotechnol., 76, 117-122.
[Liebert 2007] Liebert, F.; Portz, L. Different sources of microbial phytase in plant based low phosphorus diets for Nile tilapia Oreochromis niloticus may provide different effects on phytate degradation (2007), Aquaculture, 267, 292-299.
[Hoiberg-Nielsen 2006] Hoiberg-Nielsen, R.; Fuglsang, C.C.; Arleth, L.; Westh, P. Interrelationships of glycosylation and aggregation kinetics for Peniophora lycii phytase (2006), Biochemistry, 45, 5057-5066.
[Cowieson 2007] Cowieson, A.J.; Ravindran, V. Effect of phytic acid and microbial phytase on the flow and amino acid composition of endogenous protein at the terminal ileum of growing broiler chickens (2007), Br. J. Nutr., 98, 745-752.
[Elkhalil 2007] Elkhalil, E.A.; Maenner, K.; Borriss, R.; Simon, O. In vitro and in vivo characteristics of bacterial phytases and their efficacy in broiler chickens (2007), Br. Poult. Sci., 48, 64-70.
[Vats 2006] Vats, P.; Banerjee, U.C. Catalytic characterization of phytase (myo-inositolhexakisphosphate phosphohydrolase) from Aspergillus niger van Teighem: Glycosylation pattern, kinetics and molecular properties (2006), Enzyme Microb. Technol., 39, 596-600.
[Oh 2007] Oh, N.; Lee, B.H. Phytase properties from Bifidobacterium animalis (2007), Food Sci. Biotechnol., 16, 580-583.
[Brinch-Pedersen 2006] Brinch-Pedersen, H.; Hatzack, F.; Stoeger, E.; Arcalis, E.; Pontopidan, K.; Holm, P.B. Heat-stable phytases in transgenic wheat (Triticum aestivum L.): deposition pattern, thermostability, and phytate hydrolysis (2006), J. Agric. Food Chem., 54, 4624-4632.
[Bohn 2007] Bohn, L.; Josefsen, L.; Meyer, A.S.; Rasmussen, S.K. Quantitative analysis of phytate globoids isolated from wheat bran and characterization of their sequential dephosphorylation by wheat phytase (2007), J. Agric. Food Chem., 55, 7547-7552.
[Augspurger 2007] Augspurger, N.R.; Webel, D.M.; Baker, D.H. An Escherichia coli phytase expressed in yeast effectively replaces inorganic phosphorus for finishing pigs and laying hens (2007), J. Anim. Sci., 85, 1192-1198.
[Pontoppidan 2007] Pontoppidan, K.; Pettersson, D.; Sandberg, A. Peniophora lycii phytase is stabile and degrades phytate and solubilises minerals in vitro during simulation of gastrointestinal digestion in the pig (2007), J. Sci. Food Agric., 87, 2700-2708.
[Dionisio 2007] Dionisio, G.; Holm, P.B.; Brinch-Pedersen, H. Wheat (Triticum aestivum L.) and barley (Hordeum vulgare L.) multiple inositol polyphosphate phosphatases (MINPPs) are phytases expressed during grain filling and germination (2007), Plant Biotechnol. J., 5, 325-338.
[Martinez-Amezcua 2006] Martinez-Amezcua, C.; Parsons, C.M.; Baker, D.H. Effect of microbial phytase and citric acid on phosphorus bioavailability, apparent metabolizable energy, and amino acid digestibility in distillers dried grains with solubles in chicks (2006), Poult. Sci., 85, 470-475.
[Cowieson 2006] Cowieson, A.J.; Acamovic, T.; Bedford, M.R. Phytic acid and phytase: implications for protein utilization by poultry (2006), Poult. Sci., 85, 878-885.
[Greiner 2007a] Greiner, R.; Farouk, A.E. Purification and characterization of a bacterial phytase whose properties make it exceptionally useful as a feed supplement (2007), Protein J., 26, 467-474.
[Greiner 2007b] Greiner, R.; Farouk, A.E.; Carlsson, N.G.; Konietzny, U. myo-inositol phosphate isomers generated by the action of a phytase from a Malaysian waste-water bacterium (2007), Protein J., 26, 577-584.
[Chanderman 2016] Chanderman, A.; Puri, A.; Permaul, K.; Singh, S. Production, characteristics and applications of phytase from a rhizosphere isolated Enterobacter sp. ACSS (2016), Bioprocess Biosyst. Eng., 39, 1577-1587 .
[Pal Roy 2017] Pal Roy, M.; Datta, S.; Ghosh, S. A novel extracellular low-temperature active phytase from Bacillus aryabhattai RS1 with potential application in plant growth (2017), Biotechnol. Prog., 33, 633-641 .
[Cizeikiene 2015] Cizeikiene, D.; Juodeikiene, G.; Bartkiene, E.; Damasius, J.; Paskevicius, A. Phytase activity of lactic acid bacteria and their impact on the solubility of minerals from wholemeal wheat bread (2015), Int. J. Food Sci. Nutr., 66, 736-742 .
[Yu 2015] Yu, P.; Wang, X.T.; Liu, J.W. Purification and characterization of a novel cold-adapted phytase from Rhodotorula mucilaginosa strain JMUY14 isolated from Antarctic (2015), J. Basic Microbiol., 55, 1029-1039 .
[Tan 2015] Tan, H.; Wu, X.; Xie, L.; Huang, Z.; Gan, B.; Peng, W. Cloning, overexpression, and characterization of a metagenome-derived phytase with optimal activity at low pH (2015), J. Microbiol. Biotechnol., 25, 930-935 .
[Tan 2016] Tan, H.; Miao, R.; Liu, T.; Cao, X.; Wu, X.; Xie, L.; Huang, Z.; Peng, W.; Gan, B. Enhancing the thermal resistance of a novel acidobacteria-derived phytase by engineering of disulfide bridges (2016), J. Microbiol. Biotechnol., 26, 1717-1722 .
[Ribeiro Correa 2015] Ribeiro Correa, T.; de Queiroz, M.; de Araujo, E. Cloning, recombinant expression and characterization of a new phytase from Penicillium chrysogenum (2015), Microbiol. Res., 170, 205-212 .
[Demir 2018] Demir, Y.; Dikbas, N.; Beydemir, S. Purification and biochemical characterization of phytase enzyme from Lactobacillus coryniformis (MH121153) (2018), Mol. Biotechnol., 60, 783-790 .